# N-acetylglutamylphosphate reductase (N-acetyl-gamma-glutamyl-phosphate reductase, argC, UniProt A6UZG3)

Organism: Pseudomonas paraeruginosa PA7
EC: 1.2.1.38

## Reactions catalysed
N-Acetyl-L-glutamyl 5-phosphate + NADPH + Hydrogen Ion => N-Acetyl-L-glutamate 5-semialdehyde + NADP + Phosphate

## Function
Catalyzes the NADPH-dependent reduction of N-acetyl-5-glutamyl phosphate to yield N-acetyl-L-glutamate 5-semialdehyde.